lipopolysaccharide, Escherichia coli O111 B4 (part 3 of 5)
Homo sapiens, Comparative Toxicogenomics Database, MeSH C440499

- [lipopolysaccharide, Escherichia coli O111 B4 co-treated with IL1B protein] results in increased expression of SELE protein (PMID 14762100)
- [lipopolysaccharide, Escherichia coli O111 B4 co-treated with INS protein co-treated with sodium arsenite] results in increased expression of IL1B protein (PMID 34920032)
- [lipopolysaccharide, Escherichia coli O111 B4 co-treated with Nanotubes, Carbon] results in increased expression of IL1B protein modified form (PMID 21800904)
- [lipopolysaccharide, Escherichia coli O111 B4 co-treated with Nanotubes, Carbon] results in increased secretion of IL1B protein (PMID 21800904)
- [lipopolysaccharide, Escherichia coli O111 B4 co-treated with Rotenone] results in increased expression of IL1B mRNA (PMID 30927257)
- [lipopolysaccharide, Escherichia coli O111 B4 co-treated with Rotenone] results in increased expression of IL1B protein (PMID 30927257)
- [lipopolysaccharide, Escherichia coli O111 B4 co-treated with sodium arsenite] results in increased expression of IL1B protein (PMID 34920032)
- [lipopolysaccharide, Escherichia coli O111 B4 co-treated with Tetradecanoylphorbol Acetate] results in increased secretion of IL1B protein (PMID 23680697)
- Luteolin inhibits the reaction [lipopolysaccharide, Escherichia coli O111 B4 results in increased secretion of IL1B protein] (PMID 18946510)
- MIR22 mRNA inhibits the reaction [[lipopolysaccharide, Escherichia coli O111 B4 co-treated with Rotenone] results in increased expression of IL1B protein] (PMID 30927257)
- MIR330 mRNA inhibits the reaction [lipopolysaccharide, Escherichia coli O111 B4 results in increased secretion of IL1B protein] (PMID 33049095)
- N-(1,2,3,5,6,7-hexahydro-S-indacen-4-ylcarbamoyl)-4-(2-hydroxy-2-propanyl)-2-furansulfonamide affects the reaction [[lipopolysaccharide, Escherichia coli O111 B4 co-treated with Adenosine Triphosphate] results in increased cleavage of IL1B protein] (PMID 38401882)
- N-(1,2,3,5,6,7-hexahydro-S-indacen-4-ylcarbamoyl)-4-(2-hydroxy-2-propanyl)-2-furansulfonamide inhibits the reaction [[Arsenic Trioxide co-treated with lipopolysaccharide, Escherichia coli O111 B4] results in increased expression of IL1B protein] (PMID 30237538)
- N-(1,2,3,5,6,7-hexahydro-S-indacen-4-ylcarbamoyl)-4-(2-hydroxy-2-propanyl)-2-furansulfonamide inhibits the reaction [[lipopolysaccharide, Escherichia coli O111 B4 co-treated with Adenosine Triphosphate] results in increased secretion of IL1B protein] (PMID 32721574)
- Naproxen promotes the reaction [Aspirin inhibits the reaction [[lipopolysaccharide, Escherichia coli O111 B4 co-treated with IL1B protein] results in increased abundance of Dinoprostone]] (PMID 14762100)
- Naproxen promotes the reaction [nitroaspirin inhibits the reaction [[lipopolysaccharide, Escherichia coli O111 B4 co-treated with IL1B protein] results in increased abundance of Dinoprostone]] (PMID 14762100)
- neoisoliquiritin affects the reaction [[lipopolysaccharide, Escherichia coli O111 B4 co-treated with Adenosine Triphosphate] results in increased cleavage of IL1B protein] (PMID 38401882)
- Nitric Oxide deficiency inhibits the reaction [nitroaspirin inhibits the reaction [[lipopolysaccharide, Escherichia coli O111 B4 co-treated with IL1B protein] results in increased expression of SELE protein]] (PMID 14762100)
- nitroaspirin inhibits the reaction [[lipopolysaccharide, Escherichia coli O111 B4 co-treated with IL1B protein] results in increased abundance of Cyclic GMP] (PMID 14762100)
- nitroaspirin inhibits the reaction [[lipopolysaccharide, Escherichia coli O111 B4 co-treated with IL1B protein] results in increased abundance of Dinoprostone] (PMID 14762100)
- nitroaspirin inhibits the reaction [[lipopolysaccharide, Escherichia coli O111 B4 co-treated with IL1B protein] results in increased abundance of Nitric Oxide] (PMID 14762100)
- nitroaspirin inhibits the reaction [[lipopolysaccharide, Escherichia coli O111 B4 co-treated with IL1B protein] results in increased activity of [NFKB1 protein binds to NFKB1 protein]] (PMID 14762100)
- nitroaspirin inhibits the reaction [[lipopolysaccharide, Escherichia coli O111 B4 co-treated with IL1B protein] results in increased activity of [NFKB1 protein binds to RELA protein]] (PMID 14762100)
- nitroaspirin inhibits the reaction [[lipopolysaccharide, Escherichia coli O111 B4 co-treated with IL1B protein] results in increased expression of SELE mRNA] (PMID 14762100)
- nitroaspirin inhibits the reaction [[lipopolysaccharide, Escherichia coli O111 B4 co-treated with IL1B protein] results in increased expression of SELE protein] (PMID 14762100)
- PRNCR1 mRNA promotes the reaction [lipopolysaccharide, Escherichia coli O111 B4 results in increased secretion of IL1B protein] (PMID 33049095)
- pyrazolanthrone inhibits the reaction [lipopolysaccharide, Escherichia coli O111 B4 results in increased expression of IL1B mRNA] (PMID 21430222)
- Quercetin inhibits the reaction [lipopolysaccharide, Escherichia coli O111 B4 results in increased secretion of IL1B protein] (PMID 18946510)
- Resveratrol inhibits the reaction [lipopolysaccharide, Escherichia coli O111 B4 results in increased expression of IL1B mRNA] (PMID 9974427)
- rofecoxib promotes the reaction [Aspirin inhibits the reaction [[lipopolysaccharide, Escherichia coli O111 B4 co-treated with IL1B protein] results in increased abundance of Dinoprostone]] (PMID 14762100)
- rofecoxib promotes the reaction [nitroaspirin inhibits the reaction [[lipopolysaccharide, Escherichia coli O111 B4 co-treated with IL1B protein] results in increased abundance of Dinoprostone]] (PMID 14762100)
- Taurine inhibits the reaction [[Arsenic Trioxide co-treated with lipopolysaccharide, Escherichia coli O111 B4] results in increased expression of IL1B protein] (PMID 30237538)
- TG 003 inhibits the reaction [lipopolysaccharide, Escherichia coli O111 B4 results in increased secretion of IL1B protein] (PMID 21430222)
- [2-(2-amino-3-methoxyphenyl)-4H-1-benzopyran-4-one results in decreased activity of [MAPK1 protein co-treated with MAPK3 protein]] results in decreased susceptibility to [lipopolysaccharide, Escherichia coli O111 B4 results in increased secretion of IL6 protein] (PMID 12794122)
- 2-Propanol promotes the reaction [lipopolysaccharide, Escherichia coli O111 B4 results in increased secretion of IL6 protein] (PMID 22020770)
- 3-(4-methylphenylsulfonyl)-2-propenenitrile results in decreased susceptibility to [lipopolysaccharide, Escherichia coli O111 B4 results in increased secretion of IL6 protein] (PMID 12794122)
- [Adenosine Triphosphate co-treated with lipopolysaccharide, Escherichia coli O111 B4] results in increased secretion of IL6 protein (PMID 37001609)
- alkannin inhibits the reaction [lipopolysaccharide, Escherichia coli O111 B4 results in increased expression of IL6 protein] (PMID 30924981)
- aspalathin inhibits the reaction [lipopolysaccharide, Escherichia coli O111 B4 results in increased expression of IL6 protein] (PMID 25655391)
- Dexamethasone inhibits the reaction [lipopolysaccharide, Escherichia coli O111 B4 results in increased expression of IL6 protein] (PMID 30924981)
- [EVP 4593 co-treated with Verteporfin] inhibits the reaction [lipopolysaccharide, Escherichia coli O111 B4 results in increased expression of IL6 mRNA] (PMID 31812773)
- EVP 4593 inhibits the reaction [lipopolysaccharide, Escherichia coli O111 B4 results in increased expression of IL6 mRNA] (PMID 31812773)
- fasudil inhibits the reaction [lipopolysaccharide, Escherichia coli O111 B4 results in increased expression of IL6 protein] (PMID 30924981)
- hydroxysafflor yellow A inhibits the reaction [[Adenosine Triphosphate co-treated with lipopolysaccharide, Escherichia coli O111 B4] results in increased secretion of IL6 protein] (PMID 37001609)
- lipopolysaccharide, Escherichia coli O111 B4 inhibits the reaction [Diclofenac results in increased expression of IL6 protein] (PMID 23506792)
- lipopolysaccharide, Escherichia coli O111 B4 inhibits the reaction [lipopolysaccharide, Escherichia coli O111 B4 results in increased expression of IL6 mRNA] (PMID 12794122)
- lipopolysaccharide, Escherichia coli O111 B4 inhibits the reaction [lipopolysaccharide, Escherichia coli O111 B4 results in increased secretion of IL6 protein] (PMID 12794122)
- mangiferin inhibits the reaction [lipopolysaccharide, Escherichia coli O111 B4 results in increased secretion of IL6 protein] (PMID 32420661)
- MAVS protein affects the reaction [lipopolysaccharide, Escherichia coli O111 B4 results in increased expression of IL6 mRNA] (PMID 27183587)
- Methylthiouracil inhibits the reaction [lipopolysaccharide, Escherichia coli O111 B4 results in increased expression of IL6 protein] (PMID 26298005)
- MIR330 mRNA inhibits the reaction [lipopolysaccharide, Escherichia coli O111 B4 results in increased secretion of IL6 protein] (PMID 33049095)
- nothofagin inhibits the reaction [lipopolysaccharide, Escherichia coli O111 B4 results in increased expression of IL6 protein] (PMID 25655391)
- pelargonidin inhibits the reaction [lipopolysaccharide, Escherichia coli O111 B4 results in increased secretion of IL6 protein] (PMID 30753810)
- PRNCR1 mRNA promotes the reaction [lipopolysaccharide, Escherichia coli O111 B4 results in increased secretion of IL6 protein] (PMID 33049095)
- Progesterone inhibits the reaction [lipopolysaccharide, Escherichia coli O111 B4 results in increased expression of IL6 mRNA] (PMID 22122352)
- Progesterone inhibits the reaction [lipopolysaccharide, Escherichia coli O111 B4 results in increased expression of IL6 protein] (PMID 22122352)
- RIGI protein affects the reaction [lipopolysaccharide, Escherichia coli O111 B4 results in increased expression of IL6 mRNA] (PMID 27183587)
- SB 203580 results in decreased susceptibility to [lipopolysaccharide, Escherichia coli O111 B4 results in increased secretion of IL6 protein] (PMID 12794122)
- Valproic Acid inhibits the reaction [lipopolysaccharide, Escherichia coli O111 B4 results in increased expression of IL6 protein] (PMID 10700573)
- Verteporfin inhibits the reaction [lipopolysaccharide, Escherichia coli O111 B4 results in increased expression of IL6 mRNA] (PMID 31812773)
- dabrafenib inhibits the reaction [lipopolysaccharide, Escherichia coli O111 B4 results in increased expression of [ITGAV protein binds to ITGB5 protein]] (PMID 29042256)
- lipopolysaccharide, Escherichia coli O111 B4 results in increased expression of [ITGAV protein binds to ITGB5 protein] (PMID 27287417, 29042256)
- Triterpenes inhibits the reaction [lipopolysaccharide, Escherichia coli O111 B4 results in increased expression of [ITGAV protein binds to ITGB5 protein]] (PMID 27287417)
- ITGB5 protein affects the reaction [lipopolysaccharide, Escherichia coli O111 B4 results in increased secretion of TGFBI protein] (PMID 27287417, 29042256)
- Methylthiouracil inhibits the reaction [lipopolysaccharide, Escherichia coli O111 B4 results in increased phosphorylation of JAK2 protein] (PMID 26298005)
- [2-(2-amino-3-methoxyphenyl)-4H-1-benzopyran-4-one co-treated with 4-(4-fluorophenyl)-2-(4-hydroxyphenyl)-5-(4-pyridyl)imidazole co-treated with pyrazolanthrone] inhibits the reaction [lipopolysaccharide, Escherichia coli O111 B4 affects the localization of JUN protein] (PMID 22020770)
- 2-Propanol inhibits the reaction [lipopolysaccharide, Escherichia coli O111 B4 affects the localization of JUN protein] (PMID 22020770)
- 2-(2-amino-3-methoxyphenyl)-4H-1-benzopyran-4-one inhibits the reaction [lipopolysaccharide, Escherichia coli O111 B4 results in increased phosphorylation of MAPK1 protein] (PMID 15302094, 21436242)
- [2-(2-amino-3-methoxyphenyl)-4H-1-benzopyran-4-one results in decreased activity of [MAPK3 protein co-treated with MAPK1 protein]] which results in decreased susceptibility to lipopolysaccharide, Escherichia coli O111 B4 (PMID 12794122)
- 2-Propanol inhibits the reaction [lipopolysaccharide, Escherichia coli O111 B4 results in increased phosphorylation of MAPK1 protein] (PMID 22020770)
- aspalathin inhibits the reaction [lipopolysaccharide, Escherichia coli O111 B4 results in increased phosphorylation of MAPK1 protein] (PMID 25655391)
- Dapsone inhibits the reaction [lipopolysaccharide, Escherichia coli O111 B4 results in increased phosphorylation of MAPK1 protein] (PMID 21436242)
- lipopolysaccharide, Escherichia coli O111 B4 inhibits the reaction [lipopolysaccharide, Escherichia coli O111 B4 results in increased activity of and results in increased phosphorylation of MAPK1 protein] (PMID 12794122)
- lipopolysaccharide, Escherichia coli O111 B4 results in increased activity of and results in increased phosphorylation of MAPK1 protein (PMID 12794122)
- Methylthiouracil inhibits the reaction [lipopolysaccharide, Escherichia coli O111 B4 results in increased phosphorylation of MAPK1 protein] (PMID 26298005)
- nothofagin inhibits the reaction [lipopolysaccharide, Escherichia coli O111 B4 results in increased phosphorylation of MAPK1 protein] (PMID 25655391)
- pelargonidin inhibits the reaction [lipopolysaccharide, Escherichia coli O111 B4 results in increased phosphorylation of MAPK1 protein] (PMID 30753810)
- 2-(2-amino-3-methoxyphenyl)-4H-1-benzopyran-4-one inhibits the reaction [lipopolysaccharide, Escherichia coli O111 B4 results in increased phosphorylation of MAPK3 protein] (PMID 15302094, 21436242)
- aspalathin inhibits the reaction [lipopolysaccharide, Escherichia coli O111 B4 results in increased phosphorylation of MAPK3 protein] (PMID 25655391)
- Dapsone inhibits the reaction [lipopolysaccharide, Escherichia coli O111 B4 results in increased phosphorylation of MAPK3 protein] (PMID 21436242)
- lipopolysaccharide, Escherichia coli O111 B4 inhibits the reaction [lipopolysaccharide, Escherichia coli O111 B4 results in increased activity of and results in increased phosphorylation of MAPK3 protein] (PMID 12794122)
- lipopolysaccharide, Escherichia coli O111 B4 results in increased activity of and results in increased phosphorylation of MAPK3 protein (PMID 12794122)
- Methylthiouracil inhibits the reaction [lipopolysaccharide, Escherichia coli O111 B4 results in increased phosphorylation of MAPK3 protein] (PMID 26298005)
- nothofagin inhibits the reaction [lipopolysaccharide, Escherichia coli O111 B4 results in increased phosphorylation of MAPK3 protein] (PMID 25655391)
- pelargonidin inhibits the reaction [lipopolysaccharide, Escherichia coli O111 B4 results in increased phosphorylation of MAPK3 protein] (PMID 30753810)
- [lipopolysaccharide, Escherichia coli O111 B4 co-treated with Rotenone] results in decreased expression of MIR22 mRNA (PMID 30927257)
- MIR22 mRNA inhibits the reaction [[lipopolysaccharide, Escherichia coli O111 B4 co-treated with Rotenone] results in increased expression of NLRP3 protein] (PMID 30927257)
- [lipopolysaccharide, Escherichia coli O111 B4 co-treated with Rotenone] results in decreased expression of MIR223 mRNA (PMID 30927257)
- MIR330 mRNA inhibits the reaction [lipopolysaccharide, Escherichia coli O111 B4 results in increased expression of PRNCR1 mRNA] (PMID 33049095)
- MIR330 mRNA inhibits the reaction [lipopolysaccharide, Escherichia coli O111 B4 results in increased secretion of TNF protein] (PMID 33049095)
- PRNCR1 mRNA inhibits the reaction [lipopolysaccharide, Escherichia coli O111 B4 results in increased expression of MIR330 protein] (PMID 33049095)
- PRNCR1 mRNA promotes the reaction [lipopolysaccharide, Escherichia coli O111 B4 results in decreased expression of MIR330 mRNA] (PMID 33049095)
- [lipopolysaccharide, Escherichia coli O111 B4 co-treated with Rotenone] results in decreased expression of MIR365A mRNA (PMID 30927257)
- [lipopolysaccharide, Escherichia coli O111 B4 co-treated with Rotenone] results in decreased expression of MIR4286 mRNA (PMID 30927257)
- kaempferol inhibits the reaction [lipopolysaccharide, Escherichia coli O111 B4 results in increased phosphorylation of MYL2 protein] (PMID 38823539)
- Carbamazepine inhibits the reaction [lipopolysaccharide, Escherichia coli O111 B4 results in increased localization of and results in increased activity of NFKB1 protein] (PMID 10700573)
- Diazepam inhibits the reaction [lipopolysaccharide, Escherichia coli O111 B4 results in increased localization of and results in increased activity of NFKB1 protein] (PMID 10700573)
- lipopolysaccharide, Escherichia coli O111 B4 results in increased localization of and results in increased activity of NFKB1 protein (PMID 10700573)
- Phenobarbital inhibits the reaction [lipopolysaccharide, Escherichia coli O111 B4 results in increased localization of and results in increased activity of NFKB1 protein] (PMID 10700573)
- Phenytoin inhibits the reaction [lipopolysaccharide, Escherichia coli O111 B4 results in increased localization of and results in increased activity of NFKB1 protein] (PMID 10700573)
- PRNCR1 mRNA inhibits the reaction [lipopolysaccharide, Escherichia coli O111 B4 results in increased phosphorylation of NFKB1 protein] (PMID 33049095)
- PRNCR1 mRNA promotes the reaction [lipopolysaccharide, Escherichia coli O111 B4 results in increased phosphorylation of NFKB1 protein] (PMID 33049095)
- Valproic Acid inhibits the reaction [lipopolysaccharide, Escherichia coli O111 B4 results in increased localization of and results in increased activity of NFKB1 protein] (PMID 10700573)
- alkannin inhibits the reaction [lipopolysaccharide, Escherichia coli O111 B4 results in increased phosphorylation of NFKBIA protein] (PMID 30924981)
- Dexamethasone inhibits the reaction [lipopolysaccharide, Escherichia coli O111 B4 results in increased phosphorylation of NFKBIA protein] (PMID 30924981)
- fasudil inhibits the reaction [lipopolysaccharide, Escherichia coli O111 B4 results in increased phosphorylation of NFKBIA protein] (PMID 30924981)
- [Adenosine Triphosphate co-treated with lipopolysaccharide, Escherichia coli O111 B4] results in increased expression of NLRP3 protein (PMID 37001609)
- [Arsenic Trioxide co-treated with lipopolysaccharide, Escherichia coli O111 B4] results in increased expression of NLRP3 protein (PMID 30237538)
- [lipopolysaccharide, Escherichia coli O111 B4 co-treated with Adenosine Triphosphate] results in increased expression of NLRP3 protein (PMID 32721574, 38401882)
- [lipopolysaccharide, Escherichia coli O111 B4 co-treated with Rotenone] results in increased expression of NLRP3 mRNA (PMID 30927257)
- [lipopolysaccharide, Escherichia coli O111 B4 co-treated with Rotenone] results in increased expression of NLRP3 protein (PMID 30927257)
- mangiferin affects the reaction [lipopolysaccharide, Escherichia coli O111 B4 affects the expression of NLRP3 protein] (PMID 32420661)
- N-(1,2,3,5,6,7-hexahydro-S-indacen-4-ylcarbamoyl)-4-(2-hydroxy-2-propanyl)-2-furansulfonamide affects the reaction [[lipopolysaccharide, Escherichia coli O111 B4 co-treated with Adenosine Triphosphate] results in increased expression of NLRP3 protein] (PMID 38401882)
- N-(1,2,3,5,6,7-hexahydro-S-indacen-4-ylcarbamoyl)-4-(2-hydroxy-2-propanyl)-2-furansulfonamide inhibits the reaction [[Arsenic Trioxide co-treated with lipopolysaccharide, Escherichia coli O111 B4] results in increased expression of NLRP3 protein] (PMID 30237538)
- N-(1,2,3,5,6,7-hexahydro-S-indacen-4-ylcarbamoyl)-4-(2-hydroxy-2-propanyl)-2-furansulfonamide inhibits the reaction [[lipopolysaccharide, Escherichia coli O111 B4 co-treated with Adenosine Triphosphate] results in increased expression of NLRP3 protein] (PMID 32721574)
- neoisoliquiritin affects the reaction [[lipopolysaccharide, Escherichia coli O111 B4 co-treated with Adenosine Triphosphate] results in increased expression of NLRP3 protein] (PMID 38401882)
- PRNCR1 mRNA inhibits the reaction [lipopolysaccharide, Escherichia coli O111 B4 results in increased expression of NLRP3 protein] (PMID 33049095)
- PRNCR1 mRNA promotes the reaction [lipopolysaccharide, Escherichia coli O111 B4 results in increased expression of NLRP3 protein] (PMID 33049095)
- Taurine inhibits the reaction [[Arsenic Trioxide co-treated with lipopolysaccharide, Escherichia coli O111 B4] results in increased expression of NLRP3 protein] (PMID 30237538)
- aspalathin inhibits the reaction [lipopolysaccharide, Escherichia coli O111 B4 results in increased expression of NOS2 mRNA] (PMID 25655391)
- nothofagin inhibits the reaction [lipopolysaccharide, Escherichia coli O111 B4 results in increased expression of NOS2 mRNA] (PMID 25655391)
- kaempferol inhibits the reaction [lipopolysaccharide, Escherichia coli O111 B4 results in decreased expression of OCLN protein] (PMID 38823539)
- mangiferin affects the reaction [lipopolysaccharide, Escherichia coli O111 B4 affects the expression of PER1 protein] (PMID 32420661)
- 2-(2-amino-3-methoxyphenyl)-4H-1-benzopyran-4-one promotes the reaction [lipopolysaccharide, Escherichia coli O111 B4 results in increased expression of PLA2G7 mRNA] (PMID 21432021)
- bepafant inhibits the reaction [lipopolysaccharide, Escherichia coli O111 B4 results in increased expression of PLA2G7 mRNA] (PMID 21432021)
- BN 50739 inhibits the reaction [lipopolysaccharide, Escherichia coli O111 B4 results in increased expression of PLA2G7 mRNA] (PMID 21432021)
- [lipopolysaccharide, Escherichia coli O111 B4 co-treated with Platelet Activating Factor] results in increased expression of PLA2G7 mRNA (PMID 21432021)
- SB 203580 inhibits the reaction [lipopolysaccharide, Escherichia coli O111 B4 results in increased expression of PLA2G7 mRNA] (PMID 21432021)
- PRKCG protein affects the reaction [Diethylhexyl Phthalate inhibits the reaction [lipopolysaccharide, Escherichia coli O111 B4 results in increased expression of TNFAIP3 protein]] (PMID 28673093)
- PRNCR1 mRNA promotes the reaction [lipopolysaccharide, Escherichia coli O111 B4 results in increased expression of TLR4 protein] (PMID 33049095)
- PRNCR1 mRNA promotes the reaction [lipopolysaccharide, Escherichia coli O111 B4 results in increased secretion of TNF protein] (PMID 33049095)
- Methylthiouracil inhibits the reaction [lipopolysaccharide, Escherichia coli O111 B4 results in increased expression of PROCR protein modified form] (PMID 26298005)
- RIGI protein affects the reaction [lipopolysaccharide, Escherichia coli O111 B4 results in increased expression of PTGS2 mRNA] (PMID 27183587)
- [TNF protein co-treated with lipopolysaccharide, Escherichia coli O111 B4] results in increased expression of PTGS2 protein (PMID 19549798)
- [lipopolysaccharide, Escherichia coli O111 B4 co-treated with Adenosine Triphosphate] results in increased expression of PYCARD protein (PMID 32721574, 38401882)
- [lipopolysaccharide, Escherichia coli O111 B4 co-treated with Nanotubes, Carbon] results in increased expression of PYCARD protein (PMID 21800904)
- [lipopolysaccharide, Escherichia coli O111 B4 co-treated with Rotenone] results in increased expression of PYCARD mRNA (PMID 30927257)
- N-(1,2,3,5,6,7-hexahydro-S-indacen-4-ylcarbamoyl)-4-(2-hydroxy-2-propanyl)-2-furansulfonamide affects the reaction [[lipopolysaccharide, Escherichia coli O111 B4 co-treated with Adenosine Triphosphate] results in increased expression of PYCARD protein] (PMID 38401882)
- N-(1,2,3,5,6,7-hexahydro-S-indacen-4-ylcarbamoyl)-4-(2-hydroxy-2-propanyl)-2-furansulfonamide inhibits the reaction [[lipopolysaccharide, Escherichia coli O111 B4 co-treated with Adenosine Triphosphate] results in increased expression of PYCARD protein] (PMID 32721574)
- neoisoliquiritin affects the reaction [[lipopolysaccharide, Escherichia coli O111 B4 co-treated with Adenosine Triphosphate] results in increased expression of PYCARD protein] (PMID 38401882)
- alkannin inhibits the reaction [lipopolysaccharide, Escherichia coli O111 B4 results in increased phosphorylation of RELA protein] (PMID 30924981)
- aspalathin inhibits the reaction [lipopolysaccharide, Escherichia coli O111 B4 affects the localization of RELA protein] (PMID 25655391)
- Carbamazepine inhibits the reaction [lipopolysaccharide, Escherichia coli O111 B4 results in increased localization of and results in increased activity of RELA protein] (PMID 10700573)
- Dapsone inhibits the reaction [lipopolysaccharide, Escherichia coli O111 B4 results in increased phosphorylation of RELA protein] (PMID 21436242)
- Dexamethasone inhibits the reaction [lipopolysaccharide, Escherichia coli O111 B4 results in increased phosphorylation of RELA protein] (PMID 30924981)
- Diazepam inhibits the reaction [lipopolysaccharide, Escherichia coli O111 B4 results in increased localization of and results in increased activity of RELA protein] (PMID 10700573)
- fasudil inhibits the reaction [lipopolysaccharide, Escherichia coli O111 B4 results in increased phosphorylation of RELA protein] (PMID 30924981)
- lipopolysaccharide, Escherichia coli O111 B4 results in increased localization of and results in increased activity of RELA protein (PMID 10700573)
- Methylthiouracil inhibits the reaction [lipopolysaccharide, Escherichia coli O111 B4 results in increased phosphorylation of RELA protein] (PMID 26298005)
- nothofagin inhibits the reaction [lipopolysaccharide, Escherichia coli O111 B4 affects the localization of RELA protein] (PMID 25655391)
- pelargonidin inhibits the reaction [lipopolysaccharide, Escherichia coli O111 B4 results in increased phosphorylation of RELA protein] (PMID 30753810)
